ZIK1: pathway-derived functional interactions
Reactome functional interaction network. Organism: Homo sapiens.

- ZIK1 is acted on by [expression control] MAX.